Candidate Homo sapiens genes, from OCR of the figure and alias matching: BCR, RN7SL263P, PIK3CA, PIK3CB, PIK3CD, PIK3CG, PIK3R3, PIK3R4, PIK3R5, PIK3R6, PIK3R1, PIK3R2, NFKB1, EIF2AK3

Caption: Osteopontin expression is a specific outcome of alternate pathway signalling. BCR triggering induces Opn expression and secretion in IL-4-treated B cells that signal via both the classical and alternate pathways, but not in naïve B cells, that only signal via the classical pathway. Inhibitor studies using LY294002 and rottlerin indicate that Opn expression results from the coordinate action of both pathways rather than the alternate pathway alone.
Paper: Receptor crosstalk: reprogramming B cell receptor signalling to an alternate pathway results in expression and secretion of the autoimmunity-associated cytokine, osteopontin. T. L. Rothstein, et al. J Intern Med. ;265(6):632-643. PMC2774770, F3
Pathway figure: Osteopontin expression is a specific outcome of alternate pathway signalling
